Glucose (part 10 of 14)
Rattus norvegicus, Comparative Toxicogenomics Database, MeSH D005947

- [Dimethoate affects glucose metabolic process] which results in increased abundance of Glucose, in Serum (PMID 39419344)
- [Doxorubicin affects glucose metabolic process] which results in decreased abundance of Glucose, in Serum (PMID 34273911)
- EPO protein inhibits the reaction [[Mercury affects glucose metabolic process] which results in increased abundance of Glucose], in Urine (PMID 32909846)
- [ershiwuwei shanhu affects glucose metabolic process] which results in increased abundance of Glucose, in Liver (PMID 34517062)
- [ershiwuwei shanhu affects glucose metabolic process] which results in increased abundance of Glucose, in Kidney (PMID 34517062)
- [Ethanol affects glucose metabolic process] which results in decreased abundance of Glucose, in Fetus, Serum (PMID 34470993)
- Fish Oils inhibits the reaction [[Nitroprusside affects glucose metabolic process] which results in decreased abundance of Glucose], in Liver (PMID 25964379)
- [furan affects glucose metabolic process] which results in decreased abundance of Glucose, in Liver (PMID 27402187)
- Glyburide inhibits the reaction [[Streptozocin affects glucose metabolic process] which results in increased abundance of Glucose], in Plasma (PMID 26286522)
- [hexafluoron affects glucose metabolic process] which results in increased abundance of Glucose, in Serum (PMID 34993831)
- [imidacloprid affects glucose metabolic process] which results in increased abundance of Glucose, in Serum (PMID 34993831)
- [Isoproterenol affects glucose metabolic process] which results in increased abundance of Glucose, in Serum (PMID 32329363)
- Linseed Oil inhibits the reaction [[Nitroprusside affects glucose metabolic process] which results in decreased abundance of Glucose], in Liver (PMID 25964379)
- [[lipopolysaccharide, Escherichia coli O111 B4 co-treated with Galactosamine] affects glucose metabolic process] which results in decreased abundance of Glucose, in Serum (PMID 35838105)
- [Mercury affects glucose metabolic process] which results in increased abundance of Glucose, in Urine (PMID 32909846)
- Metformin inhibits the reaction [[[Dihydroxyacetone co-treated with S 4048] results in increased glucose metabolic process] which results in increased abundance of Glucose], in Liver, Hepatocytes, Cells, Cultured (PMID 31974165)
- [Methylprednisolone affects glucose metabolic process] which results in increased abundance of Glucose, in Serum (PMID 37659742)
- [N-(2-chloro-4-pyridyl)-N'-phenylurea affects glucose metabolic process] which results in increased abundance of Glucose, in Serum (PMID 32998050)
- [Nitroprusside affects glucose metabolic process] which results in decreased abundance of Glucose, in Liver (PMID 25964379)
- [Palmitates affects glucose metabolic process] which results in decreased metabolism of Glucose, in Hepatocytes, Cell Line (PMID 36627075)
- purpurin anthraquinone inhibits the reaction [[[lipopolysaccharide, Escherichia coli O111 B4 co-treated with Galactosamine] affects glucose metabolic process] which results in decreased abundance of Glucose], in Serum (PMID 35838105)
- [Pyrazinamide affects glucose metabolic process] which results in increased abundance of Glucose, in Serum (PMID 28425350)
- [pyrazinoic acid affects glucose metabolic process] which results in increased abundance of Glucose, in Serum (PMID 28425350)
- Resveratrol inhibits the reaction [[[2-cyano-N-((ethylamino)carbonyl)-2-(methoxyimino)acetamide co-treated with mancozeb] affects glucose metabolic process] which results in decreased abundance of Glucose], in Serum (PMID 37009748)
- SB 269970 affects the reaction [Dietary Fats promotes the reaction [[Isoproterenol affects glucose metabolic process] which results in increased abundance of Glucose]], in Serum (PMID 32329363)
- [SB 269970 co-treated with 4-(2-methylthiophenyl)-N-(1,2,3,4-tetrahydronaphthalen-1-yl)-1-piperazinehexanamide] inhibits the reaction [Dietary Fats promotes the reaction [[Isoproterenol affects glucose metabolic process] which results in increased abundance of Glucose]], in Serum (PMID 32329363)
- Sildenafil Citrate inhibits the reaction [[Aflatoxin B1 affects glucose metabolic process] which results in decreased abundance of Glucose], in Blood (PMID 35608386)
- [Streptozocin affects glucose metabolic process] which affects the abundance of Glucose, in Blood (PMID 38706688)
- [Streptozocin affects glucose metabolic process] which results in increased abundance of Glucose, in Plasma (PMID 26286522)
- [[Streptozocin co-treated with Sodium Glutamate] results in increased glucose metabolic process] which results in increased abundance of Glucose, in Serum (PMID 38084638)
- [Streptozocin results in increased glucose metabolic process] which results in increased abundance of Glucose, in Serum (PMID 38084638)
- Tadalafil inhibits the reaction [[Aflatoxin B1 affects glucose metabolic process] which results in decreased abundance of Glucose], in Blood (PMID 35608386)
- [triphenyltin chloride affects glucose metabolic process] which results in decreased abundance of Glucose, in Serum (PMID 37156404)
- xanthosine inhibits the reaction [[Palmitates affects glucose metabolic process] which results in decreased metabolism of Glucose], in Hepatocytes, Cell Line (PMID 36627075)
- cinnamic acid inhibits the reaction [Glucose results in decreased glutathione biosynthetic process], in Heart, Myoblasts, Cell Line (PMID 30144576)
- Glucose results in decreased glutathione biosynthetic process, in Hepatocytes, Cells, Cultured (PMID 23192364)
- Glucose results in decreased glutathione biosynthetic process, in Myocytes, Cardiac, Cells, Cultured (PMID 26054749)
- Glucose results in decreased glutathione biosynthetic process, in Muscle, Smooth, Vascular, Cells, Cultured (PMID 24971582)
- Glucose results in decreased glutathione biosynthetic process, in Heart, Myoblasts, Cell Line (PMID 30144576)
- Metformin inhibits the reaction [Glucose results in decreased glutathione biosynthetic process], in Heart, Myoblasts, Cell Line (PMID 30144576)
- Resveratrol inhibits the reaction [Glucose results in decreased glutathione biosynthetic process], in Myocytes, Cardiac, Cells, Cultured (PMID 26054749)
- Resveratrol inhibits the reaction [Glucose results in decreased glutathione biosynthetic process], in Muscle, Smooth, Vascular, Cells, Cultured (PMID 24971582)
- Glucose affects glutathione metabolic process, in Insulin-Secreting Cells, Cell Line, Tumor (PMID 28027979)
- [Glucose affects glutathione metabolic process] which results in decreased abundance of Glutathione, in Insulin-Secreting Cells, Cell Line, Tumor (PMID 28027979)
- [Oxygen deficiency co-treated with Glucose deficiency] affects glutathione metabolic process, in Penis (PMID 23758074)
- [[Oxygen deficiency co-treated with Glucose deficiency] affects glutathione metabolic process] which results in decreased abundance of Glutathione, in Penis (PMID 23758074)
- Quercetin inhibits the reaction [[Oxygen deficiency co-treated with Glucose deficiency] affects glutathione metabolic process], in Penis (PMID 23758074)
- Quercetin inhibits the reaction [[[Oxygen deficiency co-treated with Glucose deficiency] affects glutathione metabolic process] which results in decreased abundance of Glutathione], in Penis (PMID 23758074)
- Glucose results in decreased glutathione peroxidase activity, in Hepatocytes, Cells, Cultured (PMID 23192364)
- Glucose results in decreased glutathione peroxidase activity, in Myocytes, Cardiac, Cells, Cultured (PMID 26054749)
- naringenin inhibits the reaction [Glucose results in decreased glutathione peroxidase activity], in Hepatocytes, Cells, Cultured (PMID 23192364)
- Resveratrol inhibits the reaction [Glucose results in decreased glutathione peroxidase activity], in Myocytes, Cardiac, Cells, Cultured (PMID 26054749)
- 5-((6-chloro-5-(1-methylindol-5-yl)-1H-benzimidazol-2-yl)oxy)-2-methylbenzoic acid inhibits the reaction [[Glucose co-treated with S 4048] results in increased glyceraldehyde-3-phosphate metabolic process], in Liver, Hepatocytes, Cells, Cultured (PMID 31974165)
- 5-((6-chloro-5-(1-methylindol-5-yl)-1H-benzimidazol-2-yl)oxy)-2-methylbenzoic acid inhibits the reaction [[[Glucose co-treated with S 4048] results in increased glyceraldehyde-3-phosphate metabolic process] which results in increased abundance of Glyceraldehyde 3-Phosphate metabolite], in Liver, Hepatocytes, Cells, Cultured (PMID 31974165)
- Adenosine Monophosphate analog inhibits the reaction [[Glucose co-treated with S 4048] results in increased glyceraldehyde-3-phosphate metabolic process], in Liver, Hepatocytes, Cells, Cultured (PMID 31974165)
- Adenosine Monophosphate analog inhibits the reaction [[[Glucose co-treated with S 4048] results in increased glyceraldehyde-3-phosphate metabolic process] which results in increased abundance of Glyceraldehyde 3-Phosphate metabolite], in Liver, Hepatocytes, Cells, Cultured (PMID 31974165)
- [Glucose co-treated with S 4048] results in increased glyceraldehyde-3-phosphate metabolic process, in Liver, Hepatocytes, Cells, Cultured (PMID 31974165)
- [[Glucose co-treated with S 4048] results in increased glyceraldehyde-3-phosphate metabolic process] which results in increased abundance of Glyceraldehyde 3-Phosphate metabolite, in Liver, Hepatocytes, Cells, Cultured (PMID 31974165)
- Metformin promotes the reaction [[Glucose co-treated with S 4048] results in increased glyceraldehyde-3-phosphate metabolic process], in Liver, Hepatocytes, Cells, Cultured (PMID 31974165)
- Metformin promotes the reaction [[[Glucose co-treated with S 4048] results in increased glyceraldehyde-3-phosphate metabolic process] which results in increased abundance of Glyceraldehyde 3-Phosphate metabolite], in Liver, Hepatocytes, Cells, Cultured (PMID 31974165)
- [Epinephrine co-treated with Glucose] results in increased glycerol biosynthetic process, in Adipose Tissue (PMID 11319642)
- [[Epinephrine co-treated with Glucose] results in increased glycerol biosynthetic process] which results in increased secretion of Glycerol, in Adipose Tissue (PMID 11319642)
- Glucose results in decreased glycerol biosynthetic process, in Adipose Tissue (PMID 11319642)
- [Glucose results in decreased glycerol biosynthetic process] which results in decreased secretion of Glycerol, in Adipose Tissue (PMID 11319642)
- Glucose results in increased glycolytic process through glucose-6-phosphate, in Liver, Hepatocytes, Cells, Cultured (PMID 31974165)
- [Glucose results in increased glycolytic process through glucose-6-phosphate] which results in increased abundance of Glucose-6-Phosphate, in Liver, Hepatocytes, Cells, Cultured (PMID 31974165)
- [Diazooxonorleucine results in decreased activity of GFPT1 protein] inhibits the reaction [Glucose results in increased glycosylation], in Islets of Langerhans (PMID 10623569)
- Glucose results in increased glycosylation, in Islets of Langerhans (PMID 10623569)
- Glucose inhibits the reaction [Hydrocortisone inhibits the reaction [Calcimycin results in increased histamine secretion mediated by immunoglobulin]], in Mast Cells, Cells, Cultured (PMID 6199955)
- Glucose inhibits the reaction [Hydrocortisone inhibits the reaction [p-Methoxy-N-methylphenethylamine results in increased histamine secretion mediated by immunoglobulin]], in Mast Cells, Cells, Cultured (PMID 6199955)
- Glucose results in increased histone H3-K4 dimethylation, in Mesangial Cells, Cells, Cultured (PMID 27652271)
- TGFB1 protein promotes the reaction [Glucose results in increased histone H3-K4 dimethylation], in Mesangial Cells, Cells, Cultured (PMID 27652271)
- Glucose results in increased histone H3-K4 monomethylation, in Mesangial Cells, Cells, Cultured (PMID 27652271)
- TGFB1 protein promotes the reaction [Glucose results in increased histone H3-K4 monomethylation], in Mesangial Cells, Cells, Cultured (PMID 27652271)
- Glucose results in increased histone H3-K4 trimethylation, in Mesangial Cells, Cells, Cultured (PMID 27652271)
- TGFB1 protein promotes the reaction [Glucose results in increased histone H3-K4 trimethylation], in Mesangial Cells, Cells, Cultured (PMID 27652271)
- Glucose deficiency results in increased hydrogen sulfide biosynthetic process, in Muscle Fibers, Skeletal, Cell Line, Transformed (PMID 35577173)
- [Glucose deficiency results in increased hydrogen sulfide biosynthetic process] which results in increased abundance of Hydrogen Sulfide, in Muscle Fibers, Skeletal, Cell Line, Transformed (PMID 35577173)
- propargylglycine inhibits the reaction [Glucose deficiency results in increased hydrogen sulfide biosynthetic process], in Muscle Fibers, Skeletal, Cell Line, Transformed (PMID 35577173)
- propargylglycine inhibits the reaction [[Glucose deficiency results in increased hydrogen sulfide biosynthetic process] which results in increased abundance of Hydrogen Sulfide], in Muscle Fibers, Skeletal, Cell Line, Transformed (PMID 35577173)
- [disodium (R,R)-5-(2-((2-(3-chlorophenyl)-2-hydroxyethyl)-amino)propyl)-1,3-benzodioxole-2,3-dicarboxylate results in increased import into cell] which results in increased metabolism of Glucose, in Adipose Tissue, Brown (PMID 29650773)
- [INS protein results in increased insulin receptor internalization] inhibits the reaction [INS protein results in increased uptake of Glucose], in Adipocytes, Cells, Cultured (PMID 8725009)
- 4-benzyl-2-methyl-1,2,4-thiadiazolidine-3,5-dione inhibits the reaction [gastrodin inhibits the reaction [Glucose results in increased lactate dehydrogenase activity]], in Myocytes, Cardiac, Cell Line, Extracellular Fluid (PMID 33764184)
- Chloroquine inhibits the reaction [Resveratrol inhibits the reaction [Glucose results in increased lactate dehydrogenase activity]], in Heart, Myoblasts, Cell Line (PMID 28713934)
- gastrodin inhibits the reaction [Glucose results in increased lactate dehydrogenase activity], in Myocytes, Cardiac, Cell Line, Extracellular Fluid (PMID 33764184)
- Glucose results in increased lactate dehydrogenase activity, in Heart, Myoblasts, Cell Line (PMID 28713934)
- Glucose results in increased lactate dehydrogenase activity, in Mesangial Cells, Cell Line, Extracellular Fluid (PMID 38483099)
- Glucose results in increased lactate dehydrogenase activity, in Myocytes, Cardiac, Cell Line, Extracellular Fluid (PMID 33764184)
- NFE2L2 protein affects the reaction [gastrodin inhibits the reaction [Glucose results in increased lactate dehydrogenase activity]], in Myocytes, Cardiac, Cell Line, Extracellular Fluid (PMID 33764184)
- [Oxygen deficiency co-treated with Glucose deficiency] results in increased lactate dehydrogenase activity, in Heart, Myoblasts, Cell Line (PMID 36806343)
- qishen yiqi inhibits the reaction [[Oxygen deficiency co-treated with Glucose deficiency] results in increased lactate dehydrogenase activity], in Heart, Myoblasts, Cell Line (PMID 36806343)
- Resveratrol inhibits the reaction [Glucose results in increased lactate dehydrogenase activity], in Heart, Myoblasts, Cell Line (PMID 28713934)
- Clomipramine affects the reaction [[Glucose affects lactate metabolic process] which results in increased abundance of Lactic Acid], in Liver (PMID 37217012)
- Glucose affects lactate metabolic process, in Liver (PMID 37217012)
- [Glucose affects lactate metabolic process] which results in increased abundance of Lactic Acid, in Liver (PMID 37217012)
- [fipronil results in increased L-alanine oxidation to D-lactate and ammonia] which results in decreased abundance of Glucose, in Liver (PMID 25943759)
- Glucose results in decreased leukocyte tethering or rolling, in Intestines, Microvessels (PMID 10886298)
- [Glucose results in increased MAPK cascade] which results in increased leukocyte tethering or rolling, in Intestines, Microvessels (PMID 10886298)
- Artesunate inhibits the reaction [Glucose results in increased lipid catabolic process], in Mesangial Cells, Cell Line (PMID 30031708)
- cinnamic acid inhibits the reaction [Glucose results in increased lipid catabolic process], in Heart, Myoblasts, Cell Line (PMID 30144576)
- ethyl 6-(N-(2-chloro-4-fluorophenyl)sulfamoyl)cyclohex-1-ene-1-carboxylate inhibits the reaction [Glucose results in increased lipid catabolic process], in Mesangial Cells, Cell Line (PMID 30031708)
- Glucose results in increased lipid catabolic process, in Myocytes, Cardiac, Cells, Cultured (PMID 26054749)
- Glucose results in increased lipid catabolic process, in Muscle, Smooth, Vascular, Cells, Cultured (PMID 24971582)
- Glucose results in increased lipid catabolic process, in Cell Line (PMID 29031534)
- Glucose results in increased lipid catabolic process, in Mesangial Cells, Cell Line (PMID 30031708)
- Glucose results in increased lipid catabolic process, in Heart, Myoblasts, Cell Line (PMID 30144576)
- Metformin inhibits the reaction [Glucose results in increased lipid catabolic process], in Heart, Myoblasts, Cell Line (PMID 30144576)
- [Oxygen deficiency co-treated with Glucose deficiency] results in increased lipid catabolic process, in Heart, Myoblasts (PMID 23165319)
- [[Oxygen deficiency co-treated with Glucose deficiency] results in increased lipid catabolic process] which affects the abundance of Malondialdehyde, in Heart, Myoblasts (PMID 23165319)
- prolinedithiocarbamate inhibits the reaction [Glucose results in increased lipid catabolic process], in Mesangial Cells, Cell Line (PMID 30031708)
- Resveratrol inhibits the reaction [Glucose results in increased lipid catabolic process], in Myocytes, Cardiac, Cells, Cultured (PMID 26054749)
- Resveratrol inhibits the reaction [Glucose results in increased lipid catabolic process], in Muscle, Smooth, Vascular, Cells, Cultured (PMID 24971582)
- rhodioloside inhibits the reaction [Glucose results in increased lipid catabolic process], in Cell Line (PMID 29031534)
- TXNIP protein affects the reaction [Glucose results in increased lipid catabolic process], in Cell Line (PMID 29031534)
- Antigen-Antibody Complex inhibits the reaction [[Oxygen deficiency co-treated with Glucose deficiency] results in increased lipid oxidation], in Myocytes, Cardiac, Cell Line (PMID 29702141)
- Antigen-Antibody Complex inhibits the reaction [[Oxygen deficiency co-treated with Glucose deficiency] results in increased lipid oxidation], in Heart Ventricles, Myocardium (PMID 29702141)
- Antigen-Antibody Complex inhibits the reaction [[[Oxygen deficiency co-treated with Glucose deficiency] results in increased lipid oxidation] which results in increased abundance of Malondialdehyde], in Myocytes, Cardiac, Cell Line (PMID 29702141)
- Antigen-Antibody Complex inhibits the reaction [[[Oxygen deficiency co-treated with Glucose deficiency] results in increased lipid oxidation] which results in increased abundance of Malondialdehyde], in Heart Ventricles, Myocardium (PMID 29702141)
- diallyl trisulfide inhibits the reaction [[Oxygen deficiency co-treated with Glucose deficiency] results in increased lipid oxidation], in Neural Stem Cells, Cell Line, Tumor (PMID 25896937)
- diallyl trisulfide inhibits the reaction [[[Oxygen deficiency co-treated with Glucose deficiency] results in increased lipid oxidation] which results in increased abundance of Malondialdehyde], in Neural Stem Cells, Cell Line, Tumor (PMID 25896937)
- diosmetin inhibits the reaction [[Oxygen deficiency co-treated with Glucose deficiency] results in increased lipid oxidation], in PC12 Cells (PMID 35191607)
- diosmetin inhibits the reaction [[[Oxygen deficiency co-treated with Glucose deficiency] results in increased lipid oxidation] which results in increased abundance of Malondialdehyde], in PC12 Cells (PMID 35191607)
- FTH1 protein inhibits the reaction [Oxygen promotes the reaction [[Oxygen deficiency co-treated with Glucose deficiency] results in increased lipid oxidation]], in Cerebral Cortex, Neurons, Cells, Cultured (PMID 16135072)
- FTH1 protein inhibits the reaction [Oxygen promotes the reaction [[[Oxygen deficiency co-treated with Glucose deficiency] results in increased lipid oxidation] which results in increased abundance of Malondialdehyde]], in Cerebral Cortex, Neurons, Cells, Cultured (PMID 16135072)
- HMOX1 protein promotes the reaction [diallyl trisulfide inhibits the reaction [[Oxygen deficiency co-treated with Glucose deficiency] results in increased lipid oxidation]], in Neural Stem Cells, Cell Line, Tumor (PMID 25896937)
- HMOX1 protein promotes the reaction [diallyl trisulfide inhibits the reaction [[[Oxygen deficiency co-treated with Glucose deficiency] results in increased lipid oxidation] which results in increased abundance of Malondialdehyde]], in Neural Stem Cells, Cell Line, Tumor (PMID 25896937)
- KEAP1 protein inhibits the reaction [diosmetin inhibits the reaction [[Oxygen deficiency co-treated with Glucose deficiency] results in increased lipid oxidation]], in PC12 Cells (PMID 35191607)
- KEAP1 protein inhibits the reaction [diosmetin inhibits the reaction [[[Oxygen deficiency co-treated with Glucose deficiency] results in increased lipid oxidation] which results in increased abundance of Malondialdehyde]], in PC12 Cells (PMID 35191607)
- MIR135A2 mRNA inhibits the reaction [[Oxygen deficiency co-treated with Glucose deficiency] results in increased lipid oxidation], in Cerebral Cortex, Neurons, Cells, Cultured (PMID 29719095)
- MIR135A2 mRNA inhibits the reaction [[[Oxygen deficiency co-treated with Glucose deficiency] results in increased lipid oxidation] which results in increased abundance of Malondialdehyde], in Cerebral Cortex, Neurons, Cells, Cultured (PMID 29719095)
- NFE2L2 protein promotes the reaction [diallyl trisulfide inhibits the reaction [[Oxygen deficiency co-treated with Glucose deficiency] results in increased lipid oxidation]], in Neural Stem Cells, Cell Line, Tumor (PMID 25896937)
- NFE2L2 protein promotes the reaction [diallyl trisulfide inhibits the reaction [[[Oxygen deficiency co-treated with Glucose deficiency] results in increased lipid oxidation] which results in increased abundance of Malondialdehyde]], in Neural Stem Cells, Cell Line, Tumor (PMID 25896937)
- NFE2L2 protein promotes the reaction [diosmetin inhibits the reaction [[Oxygen deficiency co-treated with Glucose deficiency] results in increased lipid oxidation]], in PC12 Cells (PMID 35191607)
- NFE2L2 protein promotes the reaction [diosmetin inhibits the reaction [[[Oxygen deficiency co-treated with Glucose deficiency] results in increased lipid oxidation] which results in increased abundance of Malondialdehyde]], in PC12 Cells (PMID 35191607)
- notoginsenoside R1 inhibits the reaction [[Oxygen co-treated with [Oxygen deficiency co-treated with Glucose deficiency]] results in increased lipid oxidation], in Cerebral Cortex, Neurons (PMID 24720662)
- notoginsenoside R1 inhibits the reaction [[[Oxygen co-treated with [Oxygen deficiency co-treated with Glucose deficiency]] results in increased lipid oxidation] which results in increased abundance of Malondialdehyde], in Cerebral Cortex, Neurons (PMID 24720662)
- [Oxygen co-treated with [Oxygen deficiency co-treated with Glucose deficiency]] results in increased lipid oxidation, in Cerebral Cortex, Neurons (PMID 24720662)
- [[Oxygen co-treated with [Oxygen deficiency co-treated with Glucose deficiency]] results in increased lipid oxidation] which results in increased abundance of Malondialdehyde, in Cerebral Cortex, Neurons (PMID 24720662)
- [Oxygen deficiency co-treated with Glucose deficiency] results in increased lipid oxidation, in Neural Stem Cells, Cell Line, Tumor (PMID 25896937)
- [Oxygen deficiency co-treated with Glucose deficiency] results in increased lipid oxidation, in Penis (PMID 23758074)
- [Oxygen deficiency co-treated with Glucose deficiency] results in increased lipid oxidation, in Myocytes, Cardiac, Cell Line (PMID 29702141)
- [Oxygen deficiency co-treated with Glucose deficiency] results in increased lipid oxidation, in Heart Ventricles, Myocardium (PMID 29702141)
- [Oxygen deficiency co-treated with Glucose deficiency] results in increased lipid oxidation, in Cerebral Cortex, Neurons, Cells, Cultured (PMID 16135072, 29719095)
- [Oxygen deficiency co-treated with Glucose deficiency] results in increased lipid oxidation, in PC12 Cells (PMID 35191607)
- [[Oxygen deficiency co-treated with Glucose deficiency] results in increased lipid oxidation] which results in increased abundance of Malondialdehyde, in Neural Stem Cells, Cell Line, Tumor (PMID 25896937)
- [[Oxygen deficiency co-treated with Glucose deficiency] results in increased lipid oxidation] which results in increased abundance of Malondialdehyde, in Penis (PMID 23758074)
- [[Oxygen deficiency co-treated with Glucose deficiency] results in increased lipid oxidation] which results in increased abundance of Malondialdehyde, in Myocytes, Cardiac, Cell Line (PMID 29702141)
- [[Oxygen deficiency co-treated with Glucose deficiency] results in increased lipid oxidation] which results in increased abundance of Malondialdehyde, in Heart Ventricles, Myocardium (PMID 29702141)
- [[Oxygen deficiency co-treated with Glucose deficiency] results in increased lipid oxidation] which results in increased abundance of Malondialdehyde, in Cerebral Cortex, Neurons, Cells, Cultured (PMID 16135072, 29719095)
- [[Oxygen deficiency co-treated with Glucose deficiency] results in increased lipid oxidation] which results in increased abundance of Malondialdehyde, in PC12 Cells (PMID 35191607)
- Oxygen promotes the reaction [[Oxygen deficiency co-treated with Glucose deficiency] results in increased lipid oxidation], in Cerebral Cortex, Neurons, Cells, Cultured (PMID 16135072)
- Oxygen promotes the reaction [[[Oxygen deficiency co-treated with Glucose deficiency] results in increased lipid oxidation] which results in increased abundance of Malondialdehyde], in Cerebral Cortex, Neurons, Cells, Cultured (PMID 16135072)
- PIK3R1 protein promotes the reaction [diallyl trisulfide inhibits the reaction [[Oxygen deficiency co-treated with Glucose deficiency] results in increased lipid oxidation]], in Neural Stem Cells, Cell Line, Tumor (PMID 25896937)
- PIK3R1 protein promotes the reaction [diallyl trisulfide inhibits the reaction [[[Oxygen deficiency co-treated with Glucose deficiency] results in increased lipid oxidation] which results in increased abundance of Malondialdehyde]], in Neural Stem Cells, Cell Line, Tumor (PMID 25896937)
- Quercetin inhibits the reaction [[Oxygen deficiency co-treated with Glucose deficiency] results in increased lipid oxidation], in Penis (PMID 23758074)
- Quercetin inhibits the reaction [[[Oxygen deficiency co-treated with Glucose deficiency] results in increased lipid oxidation] which results in increased abundance of Malondialdehyde], in Penis (PMID 23758074)
- N-(oxo-5,6-dihydrophenanthridin-2-yl)-N,N-dimethylacetamide hydrochloride promotes the reaction [[Oxygen deficiency co-treated with Glucose deficiency] results in decreased maintenance of blood-brain barrier], in Blood-Brain Barrier (PMID 23876515)
- [Oxygen deficiency co-treated with Glucose deficiency] results in decreased maintenance of blood-brain barrier, in Blood-Brain Barrier (PMID 23876515)
- Glucose inhibits the reaction [INS1 protein results in increased MAPK cascade], in Muscle, Skeletal (PMID 12433675)
- Glucose results in increased MAPK cascade, in Muscle, Skeletal (PMID 12433675)
- Glucose results in increased MAPK cascade, in Intestines, Microvessels (PMID 10886298)
- Glucose results in increased membrane lipid catabolic process, in Mesangial Cells, Cells, Cultured (PMID 8022321)
- Vitamin E inhibits the reaction [Glucose results in increased membrane lipid catabolic process], in Mesangial Cells, Cells, Cultured (PMID 8022321)
- [Chlorpyrifos affects metabolic process] which results in decreased abundance of Glucose, in Plasma (PMID 32179266)
- [Glucose deficiency co-treated with Galactose co-treated with Pyruvic Acid] results in increased mitochondrial ATP synthesis coupled electron transport, in Myoblasts, Cardiac, Cell Line (PMID 25997894)
- [[Glucose deficiency co-treated with Galactose co-treated with Pyruvic Acid] results in increased mitochondrial ATP synthesis coupled electron transport] which affects the susceptibility to Doxorubicin, in Myoblasts, Cardiac, Cell Line (PMID 25997894)
- Glucose results in increased mitochondrial depolarization, in PC12 Cells, Mitochondrial Membranes (PMID 31639451)
- LONP1 protein affects the reaction [SRT1720 inhibits the reaction [Glucose results in increased mitochondrial depolarization]], in PC12 Cells, Mitochondrial Membranes (PMID 31639451)
- SRT1720 inhibits the reaction [Glucose results in increased mitochondrial depolarization], in PC12 Cells, Mitochondrial Membranes (PMID 31639451)
- [Oxygen deficiency co-treated with Glucose deficiency] results in decreased mitochondrial DNA replication, in Heart, Myoblasts, Cell Line, Mitochondria (PMID 36806343)
- qishen yiqi inhibits the reaction [[Oxygen deficiency co-treated with Glucose deficiency] results in decreased mitochondrial DNA replication], in Heart, Myoblasts, Cell Line, Mitochondria (PMID 36806343)
- Glucose affects the reaction [Tolbutamide results in increased monoatomic ion transport], in Insulin-Secreting Cells, Cells, Cultured (PMID 15565369)
- [Glucose results in increased activity of SLC12A1 protein] which results in increased monoatomic ion transport, in Muscle, Skeletal (PMID 12433675)
- Glucose results in increased myosin phosphatase activity, in Mesangial Cells, Cells, Cultured (PMID 23376009)
- Glucose results in decreased NADH dehydrogenase (ubiquinone) activity, in PC12 Cells, Mitochondria (PMID 31639451)
- LONP1 protein affects the reaction [SRT1720 inhibits the reaction [Glucose results in decreased NADH dehydrogenase (ubiquinone) activity]], in PC12 Cells, Mitochondria (PMID 31639451)
